Organism: Mus musculus (Mouse)

Member: Alkaline ceramidase 1, gene Acer1, UniProt Q8R4X1, EC 3.5.1.-, 3.5.1.23
  an N-acylsphing-4-enine + H2O => sphing-4-enine + a fatty acid [RHEA:20856] PMID:12783875, PMID:27126290
  N-tetracosanoyl-sphing-4-enine + H2O => tetracosanoate + sphing-4-enine [RHEA:41283]
  an N-acylsphinganine + H2O => sphinganine + a fatty acid [RHEA:33551]
  N-(9Z-octadecenoyl)-sphing-4-enine + H2O => sphing-4-enine + (9Z)-octadecenoate [RHEA:41299] PMID:29056331
  N-(15Z-tetracosenoyl)-sphing-4-enine + H2O => (15Z)-tetracosenoate + sphing-4-enine [RHEA:41267] PMID:29056331
  Cofactors: Zn(2+)
  Regulation: Inhibited by sphingosine (PubMed:12783875). Inhibited by Mn(2+), Zn(2+), and Cu(2+) in a dose-dependent manner (PubMed:12783875). Slightly activated by Ca(2+) in a dose-dependent manner (PubMed:12783875).
  Location: Endoplasmic reticulum membrane; Multi-pass membrane protein
  Function: Endoplasmic reticulum ceramidase that catalyzes the hydrolysis of ceramides into sphingosine and free fatty acids at alkaline pH (PubMed:12783875). Ceramides, sphingosine, and its phosphorylated form sphingosine-1-phosphate are bioactive lipids that mediate cellular signaling pathways regulating several biological processes including cell proliferation, apoptosis and differentiation (PubMed:12783875). Exhibits a strong substrate specificity towards the natural stereoisomer of ceramides with D-erythro-sphingosine as a backbone and has a higher activity towards very long-chain unsaturated fatty acids like the C24:1-ceramide (PubMed:12783875). May also hydrolyze dihydroceramides to produce dihydrosphingosine (By similarity). ACER1 is a skin-specific ceramidase that regulates the levels of ceramides, sphingosine and sphingosine-1-phosphate in the epidermis, mediates the calcium-induced differentiation of epidermal keratinocytes and more generally plays an important role in skin homeostasis (PubMed:27126290, PubMed:29056331).
  Evidence for the pathway: experimental (PMID:12783875, PMID:27126290)
Member: Alkaline ceramidase 2, gene Acer2, UniProt Q8VD53, EC 3.5.1.-, 3.5.1.23
  an N-acylsphing-4-enine + H2O => sphing-4-enine + a fatty acid [RHEA:20856] PMID:29401619
  N-(15Z-tetracosenoyl)-sphing-4-enine + H2O => (15Z)-tetracosenoate + sphing-4-enine [RHEA:41267]
  N-eicosanoyl-sphing-4-enine + H2O => eicosanoate + sphing-4-enine [RHEA:41275]
  N-octadecanoylsphing-4-enine + H2O => sphing-4-enine + octadecanoate [RHEA:41279]
  N-hexadecanoylsphing-4-enine + H2O => sphing-4-enine + hexadecanoate [RHEA:38891]
  N-tetradecanoylsphing-4-enine + H2O => sphing-4-enine + tetradecanoate [RHEA:41287]
  N-dodecanoylsphing-4-enine + H2O => dodecanoate + sphing-4-enine [RHEA:41291]
  N-tetracosanoyl-sphing-4-enine + H2O => tetracosanoate + sphing-4-enine [RHEA:41283]
  N-(hexanoyl)sphing-4-enine + H2O => hexanoate + sphing-4-enine [RHEA:41295]
  N-(9Z-octadecenoyl)-sphing-4-enine + H2O => sphing-4-enine + (9Z)-octadecenoate [RHEA:41299]
  an N-acylsphinganine + H2O => sphinganine + a fatty acid [RHEA:33551] PMID:29401619
  Cofactors: Zn(2+)
  Location: Golgi apparatus membrane; Multi-pass membrane protein
  Evidence for the pathway: experimental (PMID:29401619)
Member: Alkaline ceramidase 3, gene Acer3, UniProt Q9D099, EC 3.5.1.-, 3.5.1.23
  an N-acyl-(4R)-4-hydroxysphinganine + H2O => (4R)-hydroxysphinganine + a fatty acid [RHEA:33555] PMID:26474409
  N-(5Z,8Z,11Z,14Z-eicosatetraenoyl)-sphing-4-enine + H2O => sphing-4-enine + (5Z,8Z,11Z,14Z)-eicosatetraenoate [RHEA:45348]
  N-(5Z,8Z,11Z,14Z-eicosatetraenoyl)-sphinganine + H2O => sphinganine + (5Z,8Z,11Z,14Z)-eicosatetraenoate [RHEA:45376]
  N-(5Z,8Z,11Z,14Z-eicosatetraenoyl)-(4R)-hydroxysphinganine + H2O => (4R)-hydroxysphinganine + (5Z,8Z,11Z,14Z)-eicosatetraenoate [RHEA:45380]
  N-(11Z-eicosenoyl)-sphing-4-enine + H2O => (11Z)-eicosenoate + sphing-4-enine [RHEA:45356]
  N-(11Z-eicosenoyl)-sphinganine + H2O => (11Z)-eicosenoate + sphinganine [RHEA:45360]
  N-(11Z-eicosenoyl)-(4R)-hydroxysphinganine + H2O => (11Z)-eicosenoate + (4R)-hydroxysphinganine [RHEA:45364]
  N-(9Z-octadecenoyl)-sphing-4-enine + H2O => sphing-4-enine + (9Z)-octadecenoate [RHEA:41299] PMID:26474409
  N-(9Z-octadecenoyl)-sphinganine + H2O => sphinganine + (9Z)-octadecenoate [RHEA:45372]
  N-(9Z-octadecenoyl)-(4R)-hydroxysphinganine + H2O => (4R)-hydroxysphinganine + (9Z)-octadecenoate [RHEA:45368]
  an N-acylsphing-4-enine + H2O => sphing-4-enine + a fatty acid [RHEA:20856] PMID:26474409
  an N-acylsphinganine + H2O => sphinganine + a fatty acid [RHEA:33551]
  Cofactors: Zn(2+)
  Regulation: Activated by Ca(2+) and inhibited by Zn(2+).
  Location: Endoplasmic reticulum membrane; Multi-pass membrane protein. Golgi apparatus membrane; Multi-pass membrane protein
  Function: Endoplasmic reticulum and Golgi ceramidase that catalyzes the hydrolysis of unsaturated long-chain C18:1-, C20:1- and C20:4-ceramides, dihydroceramides and phytoceramides into sphingoid bases like sphingosine and free fatty acids at alkaline pH (PubMed:26474409). Ceramides, sphingosine, and its phosphorylated form sphingosine-1-phosphate are bioactive lipids that mediate cellular signaling pathways regulating several biological processes including cell proliferation, apoptosis and differentiation (PubMed:26474409). Controls the generation of sphingosine in erythrocytes, and thereby sphingosine-1-phosphate in plasma (By similarity). Through the regulation of ceramides and sphingosine-1-phosphate homeostasis in the brain may play a role in neurons survival and function (PubMed:26474409). By regulating the levels of pro-inflammatory ceramides in immune cells and tissues, may modulate the inflammatory response (PubMed:26938296).
  Evidence for the pathway: experimental (PMID:26474409)
Member: Arachidonate 12-lipoxygenase, 12R-type, gene Alox12b, UniProt O70582, EC 1.13.11.-
  1-O-methyl-(5Z,8Z,11Z,14Z)-eicosatetraenoate + O2 => 1-O-methyl (5Z,8Z,10E,12R,14Z)-hydroperoxyiecosatetraenoate [RHEA:41311] PMID:10100631, PMID:11256953, PMID:16129665
  1-O-methyl-(5Z,8Z,11Z,14Z)-eicosatetraenoate + O2 => 1-O-methyl-8-hydroperoxy-(5Z,9E,11Z,14Z)-eicosatetraenoate [RHEA:43480] PMID:10100631, PMID:11256953
  (5Z,8Z,11Z,14Z)-eicosatetraenoate + O2 => (12R)-hydroperoxy-(5Z,8Z,10E,14Z)-eicosatetraenoate [RHEA:41336]
  N-[omega-(9Z,12Z)-octadecadienoyloxy]acyl-beta-D-glucosyl-(1<->1)-octadecasphing-4E-enine + O2 => N-[omega-(9R)-hydroperoxy-(10E,12Z)-octadecadienoyloxy]acyl-beta-D-glucosyl-(1<->1)-octadecasphing-4E-enine [RHEA:40495]
  a N-[omega-(9Z,12Z)-octadecadienoyloxy]-acylsphin-4E-enine + O2 => a N-[omega-(9R)-hydroperoxy-(10E,12Z)-octadecadienoyloxy]-acylsphin-4E-enine [RHEA:41239]
  (6Z,9Z,12Z)-octadecatrienoate + O2 => 10-hydroperoxy-(6Z,8E,12Z)-octadecatrienoate [RHEA:43476]
  (4Z,7Z,10Z,13Z,16Z,19Z)-docosahexaenoate + O2 => 14-hydroperoxy-(4Z,7Z,10Z,12E,16Z,19Z)-docosahexaenoate [RHEA:43472]
  (8Z,11Z,14Z)-eicosatrienoate + O2 => (8Z,10E,14Z)-12-hydroperoxyeicosatrienoate [RHEA:43468]
  (5Z,8Z,11Z,14Z,17Z)-eicosapentaenoate + O2 => (5Z,7Z,8Z,10E,14Z,17Z)-12-hydroperoxyeicosapentaenoate [RHEA:41344]
  (6Z,9Z,12Z)-octadecatrienoate + O2 => 10R-hydroperoxy-(6Z,8E,12Z)-octadecatrienoate [RHEA:41340]
  1-O-methyl-(5Z,8Z,11Z,14Z)-eicosatetraenoate + O2 => 1-O-methyl-(8R)-hydroperoxy-(5Z,9E,11Z,14Z)-eicosatrienoate [RHEA:61868] PMID:11256953, PMID:16129665
  1-O-methyl-(9Z,12Z)-octadecadienoate + O2 => 1-O-methyl-(9R)-hydroperoxy-(10E,12Z)-octadecadienoate [RHEA:61872] PMID:11256953, PMID:16129665
  1-O-methyl-20-hydroxy-(5Z,8Z,11Z,14Z)-eicosatetraenoate + O2 => 1-O-methyl-8-hydroperoxy-20-hydroxy-(5Z,9E,11Z,14Z)-eicosatetraenoate [RHEA:61876] PMID:16129665
  1-O-methyl-20-hydroxy-(5Z,8Z,11Z,14Z)-eicosatetraenoate + O2 => 1-O-methyl-12-hydroperoxy-20-hydroxy-(5Z,8Z,10E,14Z)-eicosatetraenoate [RHEA:61880] PMID:16129665
  1-O-methyl-20-hydroxy-(5Z,8Z,11Z,14Z)-eicosatetraenoate + O2 => 1-O-methyl-9-hydroperoxy-20-hydroxy-(5Z,7E,11Z,14Z)-eicosatetraenoate [RHEA:61884] PMID:16129665
  1-O-methyl-(9Z,12Z)-octadecadienoate + O2 => 1-O-methyl-(13S)-hydroperoxy-(9Z,11E)-octadecadienoate [RHEA:41756] PMID:16129665
  Cofactors: Fe cation
  Regulation: Increased by calcium.
  Location: Cytoplasm. Cytoplasm, perinuclear region
  Function: Catalyzes the regio and stereo-specific incorporation of a single molecule of dioxygen into free and esterified polyunsaturated fatty acids generating lipid hydroperoxides that can be further reduced to the corresponding hydroxy species (PubMed:16129665). Does not convert arachidonic acid to (12R)-hydroperoxyeicosatetraenoic acid/(12R)-HPETE (PubMed:10100631, PubMed:11256953). In the skin, acts upstream of ALOXE3 on the lineolate moiety of esterified omega-hydroxyacyl-sphingosine (EOS) ceramides to produce an epoxy-ketone derivative, a crucial step in the conjugation of omega-hydroxyceramide to membrane proteins. Therefore plays a crucial role in the synthesis of corneocytes lipid envelope and the establishment of the skin barrier to water loss (PubMed:17403930, PubMed:17429434, PubMed:21558561). May also play a role in the regulation of the expression of airway mucins (By similarity).
Member: Hydroperoxide isomerase ALOXE3, gene Aloxe3, UniProt Q9WV07, EC 4.2.1.152, 5.4.4.7
  a hydroperoxyeicosatetraenoate => a hydroxy-epoxy-eicosatetraenoate [RHEA:55560] PMID:17045234
  (8S)-hydroperoxy-(5Z,9E,11Z,14Z)-eicosatetraenoate => (10R)-hydroxy-(8S,9S)-epoxy-(5Z,11Z,14Z)-eicosatrienoate [RHEA:37931] PMID:17045234
  (12R)-hydroperoxy-(5Z,8Z,10E,14Z)-eicosatetraenoate => (8R)-hydroxy-(11R,12R)-epoxy-(5Z,9E,14Z)-eicosatrienoate [RHEA:37939]
  (12S)-hydroperoxy-(5Z,8Z,10E,14Z)-eicosatetraenoate => (8R)-hydroxy-(11S,12S)-epoxy-(5Z,9E,14Z)-eicosatrienoate [RHEA:37955]
  (12S)-hydroperoxy-(5Z,8Z,10E,14Z)-eicosatetraenoate => (10R)-hydroxy-(11S,12S)-epoxy-(5Z,8Z,14Z)-eicosatrienoate [RHEA:37951]
  (15S)-hydroperoxy-(5Z,8Z,11Z,13E)-eicosatetraenoate => (13R)-hydroxy-(14S,15S)-epoxy-(5Z,8Z,11Z)-eicosatrienoate [RHEA:37959]
  (13S)-hydroperoxy-(9Z,11E)-octadecadienoate => 11-hydroxy-(12S,13S)-epoxy-(9Z)-octadecenoate [RHEA:50212]
  (5S)-hydroperoxy-(6E,8Z,11Z,14Z)-eicosatetraenoate => 7R-hydroxy-5S,6S-epoxy-(8Z,11Z,14Z)-eicosatrienoate [RHEA:41251] PMID:17045234
  N-[omega-(9R)-hydroperoxy-(10E,12Z)-octadecadienoyloxy]acyl-beta-D-glucosyl-(1<->1)-octadecasphing-4E-enine => a N-[omega-(9R,10R)-epoxy-(13R)-hydroxy-(11E)-octadecenoyloxy]acyl-beta-D-glucosyl-(1<->1)-sphing-4E-enine [RHEA:40503]
  a N-[omega-(9R)-hydroperoxy-(10E,12Z)-octadecadienoyloxy]-acylsphin-4E-enine => a N-[omega-(9R,10R)-epoxy-(13R)-hydroxy-(11E)-octadecenoyloxy]-acylsphing-4E-enine [RHEA:41243]
  a hydroperoxyeicosatetraenoate => an oxoeicosatetraenoate + H2O [RHEA:55556] PMID:17045234
  (8R)-hydroperoxy-(5Z,9E,11Z,14Z)-eicosatetraenoate => 8-oxo-(5Z,9E,11Z,14Z)-eicosatetraenoate + H2O [RHEA:37935] PMID:17045234
  (8S)-hydroperoxy-(5Z,9E,11Z,14Z)-eicosatetraenoate => 8-oxo-(5Z,9E,11Z,14Z)-eicosatetraenoate + H2O [RHEA:37927] PMID:17045234
  (12R)-hydroperoxy-(5Z,8Z,10E,14Z)-eicosatetraenoate => 12-oxo-(5Z,8Z,10E,14Z)-eicosatetraenoate + H2O [RHEA:37943]
  (12S)-hydroperoxy-(5Z,8Z,10E,14Z)-eicosatetraenoate => 12-oxo-(5Z,8Z,10E,14Z)-eicosatetraenoate + H2O [RHEA:37947]
  (15S)-hydroperoxy-(5Z,8Z,11Z,13E)-eicosatetraenoate => 15-oxo-(5Z,8Z,11Z,13E)-eicosatetraenoate + H2O [RHEA:48636]
  (13S)-hydroperoxy-(9Z,11E)-octadecadienoate => 13-oxo-(9Z,11E)-octadecadienoate + H2O [RHEA:48716]
  Cofactors: Fe cation
  Location: Cytoplasm
  Evidence for the pathway: by similarity
Member: Acid ceramidase, gene Asah1, UniProt Q9WV54, EC 3.5.1.23, 3.5.1.-
  an N-acylsphing-4-enine + H2O = sphing-4-enine + a fatty acid [RHEA:20856] PMID:9653654
  N-dodecanoylsphing-4-enine + H2O <=> dodecanoate + sphing-4-enine [RHEA:41291] PMID:9653654
  N-(9Z-octadecenoyl)-sphing-4-enine + H2O => sphing-4-enine + (9Z)-octadecenoate [RHEA:41299] PMID:9653654
  sphing-4-enine + tetradecanoate => N-tetradecanoylsphing-4-enine + H2O [RHEA:41287]
  N-hexadecanoylsphing-4-enine + H2O <=> sphing-4-enine + hexadecanoate [RHEA:38891]
  N-octadecanoylsphing-4-enine + H2O <=> sphing-4-enine + octadecanoate [RHEA:41279]
  (4R)-hydroxysphinganine + dodecanoate => N-dodecanoyl-(4R)-hydroxysphinganine + H2O [RHEA:41303]
  dodecanoate + sphinganine => N-(dodecanoyl)-sphinganine + H2O [RHEA:45448]
  N-(acetyl)-sphing-4-enine + H2O => sphing-4-enine + acetate [RHEA:58484]
  N-(hexanoyl)sphing-4-enine + H2O => hexanoate + sphing-4-enine [RHEA:41295]
  N-octanoylsphing-4-enine + H2O => octanoate + sphing-4-enine [RHEA:45092]
  N-dodecanoylethanolamine + H2O => dodecanoate + ethanolamine [RHEA:45456]
  Location: Lysosome. Secreted
  Function: Lysosomal ceramidase that hydrolyzes sphingolipid ceramides into sphingosine and free fatty acids at acidic pH (PubMed:11829492, PubMed:9653654). Ceramides, sphingosine, and its phosphorylated form sphingosine-1-phosphate are bioactive lipids that mediate cellular signaling pathways regulating several biological processes including cell proliferation, apoptosis and differentiation (PubMed:9653654). Has a higher catalytic efficiency towards C12-ceramides versus other ceramides (By similarity). Also catalyzes the reverse reaction allowing the synthesis of ceramides from fatty acids and sphingosine (By similarity). For the reverse synthetic reaction, the natural sphingosine D-erythro isomer is more efficiently utilized as a substrate compared to D-erythro-dihydrosphingosine and D-erythro-phytosphingosine, while the fatty acids with chain lengths of 12 or 14 carbons are the most efficiently used (By similarity). Also has an N-acylethanolamine hydrolase activity (By similarity). By regulating the levels of ceramides, sphingosine and sphingosine-1-phosphate in the epidermis, mediates the calcium-induced differentiation of epidermal keratinocytes (By similarity). Also indirectly regulates tumor necrosis factor/TNF-induced apoptosis (PubMed:10974027). By regulating the intracellular balance between ceramides and sphingosine, in adrenocortical cells, probably also acts as a regulator of steroidogenesis (By similarity).
  Evidence for the pathway: experimental (PMID:9653654)
Member: Neutral ceramidase, gene Asah2, UniProt Q9JHE3, EC 3.5.1.-, 3.5.1.23
  an N-acylsphing-4-enine + H2O => sphing-4-enine + a fatty acid [RHEA:20856] PMID:10652340, PMID:10753931, PMID:14557071, PMID:16126722, PMID:16380386
  N-hexadecanoylsphing-4-enine + H2O <=> sphing-4-enine + hexadecanoate [RHEA:38891] PMID:10652340
  N-dodecanoylsphing-4-enine + H2O <=> dodecanoate + sphing-4-enine [RHEA:41291] PMID:10652340, PMID:21613224
  N-octadecanoylsphing-4-enine + H2O => sphing-4-enine + octadecanoate [RHEA:41279] PMID:10652340
  N-octanoylsphing-4-enine + H2O => octanoate + sphing-4-enine [RHEA:45092]
  N-(hexanoyl)sphing-4-enine + H2O => hexanoate + sphing-4-enine [RHEA:41295]
  sphing-4-enine + tetradecanoate => N-tetradecanoylsphing-4-enine + H2O [RHEA:41287]
  N-(9Z-octadecenoyl)-sphing-4-enine + H2O <=> sphing-4-enine + (9Z)-octadecenoate [RHEA:41299]
  (15Z)-tetracosenoate + sphing-4-enine => N-(15Z-tetracosenoyl)-sphing-4-enine + H2O [RHEA:41267]
  N-hexadecanoylsphinganine + H2O => sphinganine + hexadecanoate [RHEA:43440] PMID:10652340
  N-(octadecanoyl)-sphinganine + H2O => sphinganine + octadecanoate [RHEA:45008] PMID:10652340
  Cofactors: Zn(2+)
  Regulation: Inhibited by D-erythro-MAPP.
  Location: [Neutral ceramidase]: Cell membrane; Single-pass type II membrane protein. Membrane raft; Single-pass type II membrane protein. Membrane, caveola; Single-pass type II membrane protein. Golgi apparatus membrane; Single-pass type II membrane protein. Mitochondrion. Secreted, extracellular exosome. [Neutral ceramidase soluble form]: Secreted
  Evidence for the pathway: experimental (PMID:16380386, PMID:21613224)
Member: Ceramide synthase 1, gene Cers1, UniProt P27545, EC 2.3.1.299, 2.3.1.24
  a sphingoid base + octadecanoyl-CoA => an N-octadecanoyl-sphingoid base + CoA + H(+) [RHEA:61476] PMID:15823095, PMID:16951403, PMID:17977534, PMID:18541923
  sphinganine + a fatty acyl-CoA => an N-acylsphinganine + CoA + H(+) [RHEA:34735] PMID:15823095, PMID:16951403, PMID:17977534, PMID:18541923
  sphinganine + octadecanoyl-CoA => N-(octadecanoyl)-sphinganine + CoA + H(+) [RHEA:36547] PMID:15823095, PMID:16951403, PMID:17977534, PMID:18541923, PMID:30605666
  hexadecasphinganine + octadecanoyl-CoA => N-octadecanoylhexadecasphinganine + CoA + H(+) [RHEA:43044]
  sphing-4-enine + a fatty acyl-CoA => an N-acylsphing-4-enine + CoA + H(+) [RHEA:23768]
  sphing-4-enine + octadecanoyl-CoA => N-octadecanoylsphing-4-enine + CoA + H(+) [RHEA:36691] PMID:30605666
  heptadecasphing-4-enine + octadecanoyl-CoA => N-octadecanoyl-heptadecasphing-4-enine + CoA + H(+) [RHEA:67596] PMID:21625621
  2-hydroxyoctadecanoyl-CoA + sphinganine => N-(2-hydroxyoctadecanoyl)-sphinganine + CoA + H(+) [RHEA:36615] PMID:18541923
  eicosanoyl-CoA + sphinganine => N-eicosanoylsphinganine + CoA + H(+) [RHEA:36555] PMID:15823095
  Regulation: Inhibited by fumonisin B1.
  Location: Endoplasmic reticulum membrane; Multi-pass membrane protein
  Evidence for the pathway: experimental (PMID:12105227, PMID:16951403, PMID:17977534, PMID:18541923, PMID:30605666)
Member: Ceramide synthase 2, gene Cers2, UniProt Q924Z4, EC 2.3.1.24, 2.3.1.297
  a very long-chain fatty acyl-CoA + a sphingoid base => an N-(very-long-chain fatty acyl)-sphingoid base + CoA + H(+) [RHEA:61480] PMID:15823095, PMID:18165233, PMID:20110363
  docosanoyl-CoA + sphinganine => N-docosanoylsphinganine + CoA + H(+) [RHEA:36535] PMID:15823095, PMID:19801672, PMID:20110363
  tetracosanoyl-CoA + sphinganine => N-tetracosanoylsphinganine + CoA + H(+) [RHEA:33591] PMID:15823095, PMID:20110363
  hexacosanoyl-CoA + sphinganine => N-hexacosanoylsphinganine + CoA + H(+) [RHEA:33351] PMID:15823095, PMID:18165233, PMID:20110363
  (15Z)-tetracosenoyl-CoA + sphinganine => N-(15Z-tetracosenoyl)-sphinganine + CoA + H(+) [RHEA:36667] PMID:19801672
  2-hydroxytetracosanoyl-CoA + sphinganine => N-(2-hydroxytetracosanoyl)-sphinganine + CoA + H(+) [RHEA:36627]
  2-hydroxydocosanoyl-CoA + sphinganine => N-(2-hydroxydocosanoyl)-sphinganine + CoA + H(+) [RHEA:36619]
  2-hydroxytetracosenoyl-CoA + sphinganine => N-(2-hydroxytetracosenoyl)-sphinganine + CoA + H(+) [RHEA:36767]
  tetracosenoyl-CoA + sphinganine => an N-tetracosenoylsphinganine + CoA + H(+) [RHEA:36715] PMID:20110363
  hexacosenoyl-CoA + sphinganine => N-hexacosenoylsphinganine + CoA + H(+) [RHEA:36719]
  tetracosanoyl-CoA + sphing-4-enine => N-tetracosanoyl-sphing-4-enine + CoA + H(+) [RHEA:37115]
  tetracosenoyl-CoA + sphing-4-enine => N-(tetracosenoyl)-sphing-4-enine + CoA + H(+) [RHEA:37123] PMID:38961186
  heptadecasphing-4-enine + tetracosanoyl-CoA => N-tetracosanoyl-heptadecasphing-4-enine + CoA + H(+) [RHEA:36739]
  sphing-4-enine + a fatty acyl-CoA => an N-acylsphing-4-enine + CoA + H(+) [RHEA:23768] PMID:23275342
  sphing-4-enine + hexadecanoyl-CoA => N-hexadecanoylsphing-4-enine + CoA + H(+) [RHEA:36687] PMID:23275342, PMID:38961186
  sphing-4-enine + octadecanoyl-CoA => N-octadecanoylsphing-4-enine + CoA + H(+) [RHEA:36691] PMID:23275342
  eicosanoyl-CoA + sphing-4-enine => N-eicosanoyl-sphing-4-enine + CoA + H(+) [RHEA:45284] PMID:23275342
  sphinganine + hexadecanoyl-CoA => N-hexadecanoylsphinganine + CoA + H(+) [RHEA:36539]
  sphinganine + octadecanoyl-CoA => N-(octadecanoyl)-sphinganine + CoA + H(+) [RHEA:36547] PMID:19801672
  sphinganine + (9Z)-octadecenoyl-CoA => N-(9Z-octadecenoyl)-sphinganine + CoA + H(+) [RHEA:36575]
  eicosanoyl-CoA + sphinganine => N-eicosanoylsphinganine + CoA + H(+) [RHEA:36555] PMID:18165233, PMID:19801672
  Regulation: Ceramide synthase activity is inhibited by sphingosine-1-phosphate.
  Location: Endoplasmic reticulum membrane; Multi-pass membrane protein
  Evidence for the pathway: experimental (PMID:15823095, PMID:18165233, PMID:20110363, PMID:23275342)
Member: Ceramide synthase 3, gene Cers3, UniProt Q1A3B0, EC 2.3.1.24, 2.3.1.298, 2.3.1.297
  a very long-chain fatty acyl-CoA + a sphingoid base => an N-(very-long-chain fatty acyl)-sphingoid base + CoA + H(+) [RHEA:61480] PMID:16753040, PMID:18541923, PMID:22038835
  docosanoyl-CoA + sphinganine => N-docosanoylsphinganine + CoA + H(+) [RHEA:36535] PMID:16753040
  tetracosanoyl-CoA + sphinganine => N-tetracosanoylsphinganine + CoA + H(+) [RHEA:33591] PMID:16753040, PMID:22038835
  hexacosanoyl-CoA + sphinganine => N-hexacosanoylsphinganine + CoA + H(+) [RHEA:33351] PMID:22038835
  2-hydroxydocosanoyl-CoA + sphinganine => N-(2-hydroxydocosanoyl)-sphinganine + CoA + H(+) [RHEA:36619] PMID:18541923
  2-hydroxytetracosanoyl-CoA + sphinganine => N-(2-hydroxytetracosanoyl)-sphinganine + CoA + H(+) [RHEA:36627] PMID:18541923
  an ultra-long-chain fatty acyl-CoA + a sphingoid base => an N-(ultra-long-chain-acyl)-sphingoid base + CoA + H(+) [RHEA:61492] PMID:22038835
  octacosanoyl-CoA + sphinganine => N-(octacosanoyl)-sphinganine + CoA + H(+) [RHEA:36675] PMID:22038835
  sphing-4-enine + a fatty acyl-CoA => an N-acylsphing-4-enine + CoA + H(+) [RHEA:23768] PMID:16753040
  sphinganine + octadecanoyl-CoA => N-(octadecanoyl)-sphinganine + CoA + H(+) [RHEA:36547] PMID:16753040
  2-hydroxyoctadecanoyl-CoA + sphinganine => N-(2-hydroxyoctadecanoyl)-sphinganine + CoA + H(+) [RHEA:36615] PMID:18541923
  Location: Endoplasmic reticulum membrane; Multi-pass membrane protein
  Function: Ceramide synthase that catalyzes the transfer of the acyl chain from acyl-CoA to a sphingoid base, with high selectivity toward very- and ultra-long-chain fatty acyl-CoA (chain length greater than C22) (PubMed:16753040, PubMed:18541923, PubMed:22038835). N-acylates sphinganine and sphingosine bases to form dihydroceramides and ceramides in de novo synthesis and salvage pathways, respectively (PubMed:16753040, PubMed:18541923, PubMed:22038835). It is crucial for the synthesis of ultra-long-chain ceramides in the epidermis, to maintain epidermal lipid homeostasis and terminal differentiation (PubMed:22038835).
  Evidence for the pathway: experimental (PMID:16753040, PMID:18541923, PMID:22038835)
Member: Ceramide synthase 4, gene Cers4, UniProt Q9D6J1, EC 2.3.1.-, 2.3.1.24
  sphinganine + octadecanoyl-CoA => N-(octadecanoyl)-sphinganine + CoA + H(+) [RHEA:36547] PMID:12912983, PMID:15823095
  eicosanoyl-CoA + sphinganine => N-eicosanoylsphinganine + CoA + H(+) [RHEA:36555] PMID:12912983
  docosanoyl-CoA + sphinganine => N-docosanoylsphinganine + CoA + H(+) [RHEA:36535] PMID:15823095
  tetracosanoyl-CoA + sphinganine => N-tetracosanoylsphinganine + CoA + H(+) [RHEA:33591] PMID:15823095
  hexacosanoyl-CoA + sphinganine => N-hexacosanoylsphinganine + CoA + H(+) [RHEA:33351] PMID:15823095
  sphing-4-enine + a fatty acyl-CoA => an N-acylsphing-4-enine + CoA + H(+) [RHEA:23768] PMID:12912983
  sphing-4-enine + octadecanoyl-CoA => N-octadecanoylsphing-4-enine + CoA + H(+) [RHEA:36691] PMID:12912983
  hexadecasphinganine + octadecanoyl-CoA => N-octadecanoylhexadecasphinganine + CoA + H(+) [RHEA:43044]
  sphinganine + a fatty acyl-CoA => an N-acylsphinganine + CoA + H(+) [RHEA:34735]
  Location: Endoplasmic reticulum membrane; Multi-pass membrane protein
  Function: Ceramide synthase that catalyzes formation of ceramide from sphinganine and acyl-CoA substrates, with high selectivity toward long and very-long chains (C18:0-C22:0) as acyl donor.
  Evidence for the pathway: experimental (PMID:12912983, PMID:15823095)
Member: Ceramide synthase 5, gene Cers5, UniProt Q9D6K9, EC 2.3.1.291, 2.3.1.24
  a sphingoid base + hexadecanoyl-CoA => an N-hexadecanoyl-sphingoid base + CoA + H(+) [RHEA:61472] PMID:12912983, PMID:15772421, PMID:15823095, PMID:17977534
  sphinganine + hexadecanoyl-CoA => N-hexadecanoylsphinganine + CoA + H(+) [RHEA:36539] PMID:12912983, PMID:15823095, PMID:17977534
  hexadecasphinganine + hexadecanoyl-CoA => N-hexadecanoylhexadecasphinganine + CoA + H(+) [RHEA:43040]
  sphing-4-enine + hexadecanoyl-CoA => N-hexadecanoylsphing-4-enine + CoA + H(+) [RHEA:36687] PMID:12912983, PMID:38961186
  2-hydroxyhexadecanoyl-CoA + sphinganine => N-(2-hydroxyhexadecanoyl)-sphinganine + CoA + H(+) [RHEA:36647]
  sphinganine + tetradecanoyl-CoA => N-(tetradecanoyl)-sphinganine + CoA + H(+) [RHEA:36571] PMID:15823095
  sphinganine + octadecanoyl-CoA => N-(octadecanoyl)-sphinganine + CoA + H(+) [RHEA:36547] PMID:12912983, PMID:15823095
  sphinganine + (9Z)-octadecenoyl-CoA => N-(9Z-octadecenoyl)-sphinganine + CoA + H(+) [RHEA:36575] PMID:15823095
  sphing-4-enine + a fatty acyl-CoA => an N-acylsphing-4-enine + CoA + H(+) [RHEA:23768] PMID:12912983
  tetracosenoyl-CoA + sphing-4-enine => N-(tetracosenoyl)-sphing-4-enine + CoA + H(+) [RHEA:37123] PMID:38961186
  sphinganine + a fatty acyl-CoA => an N-acylsphinganine + CoA + H(+) [RHEA:34735] PMID:12912983, PMID:15823095, PMID:17977534
  sphinga-4E,14Z-dienine + hexadecanoyl-CoA => N-hexadecanoyl-sphinga-4E,14Z-dienine + CoA + H(+) [RHEA:63888]
  (4R)-hydroxysphinganine + hexadecanoyl-CoA => N-hexadecanoyl-(4R)-hydroxysphinganine + CoA + H(+) [RHEA:64008]
  Regulation: Inhibited by fumonisin B1.
  Location: Endoplasmic reticulum membrane; Multi-pass membrane protein
  Evidence for the pathway: experimental (PMID:12912983, PMID:15823095, PMID:16100120, PMID:17609214, PMID:17977534)

Pathway: sphingolipid metabolism (lipid metabolism) in Mus musculus (Mouse). (part 1 of 2)
